Pathway: CTP biosynthesis via de novo pathway
Organism: Actinobacillus pleuropneumoniae serotype 7 (strain AP76)

Class: Pyrimidine metabolism

Sub-pathway: CTP from UDP
Step 2 of 2: CTP synthase, gene pyrG (APP7_0138), UniProt B3GZX8, EC 6.3.4.2
  UTP + L-glutamine + ATP + H2O = CTP + L-glutamate + ADP + phosphate + 2 H(+) [RHEA:26426]
  L-glutamine + H2O = L-glutamate + NH4(+) [RHEA:15889]
  UTP + NH4(+) + ATP = CTP + ADP + phosphate + 2 H(+) [RHEA:16597]
  Regulation: Allosterically activated by GTP, when glutamine is the substrate; GTP has no effect on the reaction when ammonia is the substrate. The allosteric effector GTP functions by stabilizing the protein conformation that binds the tetrahedral intermediate(s) formed during glutamine hydrolysis. Inhibited by the product CTP, via allosteric rather than competitive inhibition.
  Evidence for the pathway: by sequence model
